Organism: Acinetobacter baumannii (strain ATCC 17978 / DSM 105126 / CIP 53.77 / LMG 1025 / NCDC KC755 / 5377)

Sub-pathway: CoA from (R)-pantothenate
Step 1 of 5: Type III pantothenate kinase, gene coaX (A1S_0793), UniProt A3M2T7, EC 2.7.1.33
  (R)-pantothenate + ATP = (R)-4'-phosphopantothenate + ADP + H(+) [RHEA:16373]
  Cofactors: NH4(+), K(+)
  Location: Cytoplasm
  Function: Catalyzes the phosphorylation of pantothenate (Pan), the first step in CoA biosynthesis.
  Evidence for the pathway: by sequence model

Pathway: coenzyme A biosynthesis (cofactor biosynthesis) in Acinetobacter baumannii (strain ATCC 17978 / DSM 105126 / CIP 53.77 / LMG 1025 / NCDC KC755 / 5377).
